Organism: Bordetella bronchiseptica (strain ATCC BAA-588 / NCTC 13252 / RB50) (Alcaligenes bronchisepticus)

Sub-pathway: L-glutamate 5-semialdehyde from L-glutamate
Step 1 of 2: Glutamate 5-kinase, gene proB (BB0311), UniProt Q7WQL9, EC 2.7.2.11
  L-glutamate + ATP = L-glutamyl 5-phosphate + ADP [RHEA:14877]
  Location: Cytoplasm
  Evidence for the pathway: by sequence model
Step 2 of 2: Gamma-glutamyl phosphate reductase, gene proA (BB3380), UniProt Q7WH30, EC 1.2.1.41
  L-glutamate 5-semialdehyde + phosphate + NADP(+) = L-glutamyl 5-phosphate + NADPH + H(+) [RHEA:19541]
  Location: Cytoplasm
  Function: Catalyzes the NADPH-dependent reduction of L-glutamate 5-phosphate into L-glutamate 5-semialdehyde and phosphate. The product spontaneously undergoes cyclization to form 1-pyrroline-5-carboxylate.
  Evidence for the pathway: by sequence model

Sub-pathway: L-glutamate 5-semialdehyde from L-ornithine
Step 1 of 1: Ornithine aminotransferase, gene rocD (BB0834), UniProt Q7WP51, EC 2.6.1.13
  a 2-oxocarboxylate + L-ornithine = L-glutamate 5-semialdehyde + an L-alpha-amino acid [RHEA:13877]
  Cofactors: pyridoxal 5'-phosphate
  Location: Cytoplasm
  Evidence for the pathway: by sequence model

Pathway: L-proline biosynthesis (amino-acid biosynthesis) in Bordetella bronchiseptica (strain ATCC BAA-588 / NCTC 13252 / RB50) (Alcaligenes bronchisepticus).
